torcetrapib
organism not stated, Comparative Toxicogenomics Database, MeSH C483909

Torcetrapib results in decreased activity of protein:
- CETP (PMID 19164467)
